Caption: Kyoto Encyclopedia of Genes and Genomes pathway analysis in SK-BR-3 vs. MDA-MB-231 cells. Detailed information of the Notch signaling pathway. Upregulated genes in SK-BR-3 cells are marked in red, whereas downregulated genes in SK-BR-3 cells are marked in green. Unaltered genes are marked in grey.
Paper: Identification of new cancer stem cell markers and signaling pathways in HER-2-positive breast cancer by transcriptome sequencing. Lu Feng, et al. Int J Oncol. 2019 Nov;55(5):1003-1018. PMC6776190, F8
Pathway figure: Kyoto Encyclopedia of Genes and Genomes pathway analysis in SK-BR-3 vs
